MCH6-17
Type: peptide

Targets:
- MCH1 receptor [Mchr1] (agonist, full agonist; pKi 9.4-9.7; rat; PMID 11561073)
- MCH1 receptor [MCHR1] (agonist, full agonist; pKi 9.2-9.8; human; PMID 11375253)